Organism: Sus scrofa (Pig)

Sub-pathway: isopentenyl diphosphate from (R)-mevalonate
Step 2 of 3: Phosphomevalonate kinase, gene PMVK, UniProt Q29081, EC 2.7.4.2
  (R)-5-phosphomevalonate + ATP <=> (R)-5-diphosphomevalonate + ADP [RHEA:16341] PMID:6248100
  Location: Cytoplasm, cytosol
  Evidence for the pathway: curator inference

Pathway: isopentenyl diphosphate biosynthesis via mevalonate pathway (isoprenoid biosynthesis) in Sus scrofa (Pig).
